Possible Homo sapiens genes, matched automatically to the figure's text: LPO, ADIPOR1, SYP, IL18, GFAP

Caption: Schematic outline representing neuronal adiponectin signaling pathway in the brain upon consumption of HFD. Chronic consumption of HFD along with several inciting factors (metabolic perturbation and adiponectin deficiency) in periphery leads to oxidative stress and AdipoR1 suppression along with its downstream signaling molecules (energy depletion; p-AMPK) in the brain. This leads to insulin resistance and increased APP processing (increased in BACE-1 and Aβ level). Abnormal accumulation of Aβ is accompanied by neuroinflammation and synaptic dysfunction that together leads to memory impairment and Alzheimer-like pathology in the mouse brain.
Paper: Metabolic Stress Alters Antioxidant Systems, Suppresses the Adiponectin Receptor 1 and Induces Alzheimer’s Like Pathology in Mice Brain. Jong Ryeal Hahm, et al. Cells. 2020 Jan;9(1):249. PMC7016950, Figure 8
Pathway figure: Schematic outline representing neuronal adiponectin signaling pathway in the brain upon consumption of HFD
